RASGRP3: innate immunity interactions
Curated in InnateDB. Organism: Homo sapiens.

APP interacts with RASGRP3 (physical association). protein array, PMID 21832049